MNXR202033: lipopolysaccharide core heptose(I) kinase

Reaction: L-alpha-D-Hep-(1->3)-4-O-phospho-L-alpha-D-Hep-(1->5)-[alpha-Kdo-(2->4)]-alpha-Kdo-(2->6)-lipid A (E. coli) (MNXM1378073) + H(+) (MNXM1) + ADP (MNXM40333) = ATP (MNXM3) + L-alpha-D-Hep-(1->3)-L-alpha-D-Hep-(1->5)-[alpha-Kdo-(2->4)]-alpha-Kdo-(2->6)-lipid A (E. coli) (MNXM733104)
Mass and charge balanced.
Compounds:
- L-alpha-D-Hep-(1->3)-4-O-phospho-L-alpha-D-Hep-(1->5)-[alpha-Kdo-(2->4)]-alpha-Kdo-(2->6)-lipid A (E. coli) (MNXM1378073; chebi:193075), C124H219N2O54P3, charge -8, SMILES CCCCCCCCCCCCCC(=O)O[C@H](CCCCCCCCCCC)CC(=O)O[C@@H]1[C@@H](NC(=O)C[C@@H](CCCCCCCCCCC)OC(=O)CCCCCCCCCCC)[C@H](OC[C@H]2O[C@H](OP(=O)([O-])[O-])[C@H](NC(=O)C[C@H](O)CCCCCCCCCCC)[C@@H](OC(=O)C[C@H](O)CCCCCCCCCCC)[C@@H]2O)O[C@H](CO[C@]2(C(=O)[O-])C[C@@H](O[C@]3(C(=O)[O-])C[C@@H](O)[C@@H](O)[C@@H]([C@H](O)CO)O3)[C@@H](O[C@H]3O[C@H]([C@@H](O)CO)[C@@H](OP(=O)([O-])[O-])[C@H](O[C@H]4O[C@H]([C@@H](O)CO)[C@@H](O)[C@H](O)[C@@H]4O)[C@@H]3O)[C@@H]([C@H](O)CO)O2)[C@H]1OP(=O)([O-])[O-]
- H(+) (MNXM1; mnx:PROTON), H, charge 1, SMILES [H+]
- ADP (MNXM40333; chebi:456216), C10H12N5O10P2, charge -3, SMILES NC1=NC=NC2=C1N=CN2[C@@H]1O[C@H](COP(=O)([O-])OP(=O)([O-])[O-])[C@@H](O)[C@H]1O
- ATP (MNXM3; chebi:30616), C10H12N5O13P3, charge -4, SMILES NC1=NC=NC2=C1N=CN2[C@@H]1O[C@H](COP(=O)([O-])OP(=O)([O-])OP(=O)([O-])[O-])[C@@H](O)[C@H]1O
- L-alpha-D-Hep-(1->3)-L-alpha-D-Hep-(1->5)-[alpha-Kdo-(2->4)]-alpha-Kdo-(2->6)-lipid A (E. coli) (MNXM733104; chebi:61507), C124H220N2O51P2, charge -6, SMILES CCCCCCCCCCCCCC(=O)O[C@H](CCCCCCCCCCC)CC(=O)O[C@@H]1[C@@H](NC(=O)C[C@@H](CCCCCCCCCCC)OC(=O)CCCCCCCCCCC)[C@H](OC[C@H]2O[C@H](OP(=O)([O-])[O-])[C@H](NC(=O)C[C@H](O)CCCCCCCCCCC)[C@@H](OC(=O)C[C@H](O)CCCCCCCCCCC)[C@@H]2O)O[C@H](CO[C@]2(C(=O)[O-])C[C@@H](O[C@]3(C(=O)[O-])C[C@@H](O)[C@@H](O)[C@@H]([C@H](O)CO)O3)[C@@H](O[C@H]3O[C@H]([C@@H](O)CO)[C@@H](O)[C@H](O[C@H]4O[C@H]([C@@H](O)CO)[C@@H](O)[C@H](O)[C@@H]4O)[C@@H]3O)[C@@H]([C@H](O)CO)O2)[C@H]1OP(=O)([O-])[O-]
EC numbers: 2.7.1.235 (lipopolysaccharide core heptose(I) kinase)

The same reaction in each source database:
- Rhea 74091: L-alpha-D-Hep-(1->3)-L-alpha-D-Hep-(1->5)-[alpha-Kdo-(2->4)]-alpha-Kdo-(2->6)-lipid A (E. coli) + ATP = L-alpha-D-Hep-(1->3)-4-O-phospho-L-alpha-D-Hep-(1->5)-[alpha-Kdo-(2->4)]-alpha-Kdo-(2->6)-lipid A (E. coli) + ADP + H(+)
